Reaction: melibiose [side 1] + Li(+) [side 1] = melibiose [side 2] + Li(+) [side 2]
Mass and charge balanced. Transport between compartments.

The same reaction in each source database:
- MetaCyc: Li+ [outside] + melibiose [outside] <=> Li+ [inside] + melibiose [inside]
- Rhea: melibiose(in) + Li(+)(in) = melibiose(out) + Li(+)(out)
- ModelSEED: Melibiose [outside] + Li+ [outside] = Melibiose [inside] + Li+ [inside]

Names: melibiose:Li+ symport; TRANS-RXN-94B.cp

Source identifiers: MetaCyc TRANS-RXN-94B, Rhea 28847, ModelSEED rxn29107
MetaNetX MNXR141016
